MNXR204300: reaction in the MetaNetX namespace

Reaction: alpha-D-galactose + Ganglioside GM2 (d18:1/12:0) = ganglioside GM1 + H2O
Not balanced or not checked.
Compounds:
- alpha-D-galactose (MNXM1364486; chebi:28061), C6H12O6, charge 0, SMILES OC[C@H]1O[C@H](O)[C@H](O)[C@@H](O)[C@H]1O
- Ganglioside GM2 (d18:1/12:0) (MNXM1371871; chebi:177482), C61H109N3O26, charge 0, SMILES CCCCCCCCCCCCC/C=C/[C@@H](O)[C@H](CO[C@@H]1O[C@H](CO)[C@@H](O[C@@H]2O[C@H](CO)[C@H](O[C@@H]3O[C@H](CO)[C@H](O)[C@H](O)[C@H]3NC(C)=O)[C@H](O[C@]3(C(=O)O)C[C@H](O)[C@@H](NC(C)=O)C([C@H](O)[C@H](O)CO)O3)[C@H]2O)[C@H](O)[C@H]1O)NC(=O)CCCCCCCCCCC
- ganglioside GM1 (MNXM1563993; vmhM:gm1_hs), C56H95N3O31*, charge -1, SMILES [*]C(=O)N[C@@H](CO[C@@H]1O[C@H](CO)[C@@H](O[C@@H]2O[C@H](CO)[C@H](O[C@@H]3O[C@H](CO)[C@H](O)[C@H](O[C@@H]4O[C@H](CO)[C@H](O)[C@H](O)[C@H]4O)[C@H]3NC(C)=O)[C@H](O[C@]3(C(=O)[O-])C[C@H](O)[C@@H](NC(C)=O)[C@H]([C@H](O)[C@H](O)CO)O3)[C@H]2O)[C@H](O)[C@H]1O)[C@H](O)/C=C/CCCCCCCCCCCCC
- H2O (WATER; mnx:WATER), H2O, charge 0, SMILES [H]O[H]

The same reaction in each source database:
- VMH BGAL1l: Water + ganglioside GM1 => D-Galactose + N-acetyl-beta-D-galactosaminyl-(1->4)-[alpha-N-acetylneuraminosyl-(2->3)]-beta-D-galactosyl-beta-D-glucosyl-(11)-ceramide ani... 
- VMH HMR_0830: Water + ganglioside GM1 => D-Galactose + N-acetyl-beta-D-galactosaminyl-(1->4)-[alpha-N-acetylneuraminosyl-(2->3)]-beta-D-galactosyl-beta-D-glucosyl-(11)-ceramide ani...
